SynGO synapse annotation of Mrtfb
Organism: Rattus norvegicus
Type: Gene Ontology causal activity model
Rationale: Figure 3: MKL2 (gene MRTFB) was detected in synaptic biochemical fractions prepared from rat brain homogenate. MKL2 was enriched in crude synaptic vesicle, synaptic membrane and PSD fractions as compared to P2 fraction. Figure 4: Immunostaining of mature cortical neuronal cultures showed endogenous MKL2 (gene MRTFB) was present in both presynapses (co-localization with synaptophysin/SYP) and dendritic spines (co-localization with PSD95/DLG4). There also seems to be ample non-synaptic staining and authors commented on this; "However, not all puncta stained with anti-MKL1 or anti-MKL2 antibodies colocalised with puncta stained with anti-PSD-95 or anti-synaptophysin antibodies.". Experimental description: Results, Figure 3 legend: "Detection of endogenous MKL1 and MKL2 protein in subcellular fractions of rat brains." antibody: "Generation of antibodies against MKL1 or MKL2 was as follows. The C-terminal regions of mouse MKL1 (333 amino acid residues) and mouse MKL2 (333 amino acid residues) proteins were bacterially expressed as maltose-binding protein (MBP) fusion proteins and purified using amylose-resin (New England Biolabs, Ipswich, MA, USA). MBP-MKL1 or MBP-MKL2 fusion proteins were conjugated with Freund's adjuvant and subcutaneously injected into guinea pigs five times at 2-week intervals. After sera were incubated with MBP to eliminate immunoglobulins against MBP, specific antibodies were further affinity-purified using MBP-MKL1 or MBP-MKL2 fusion proteins coupled to CNBr-activated Sepharose 4B (GE Healthcare)." shRNA from ref PMID:20709749 ; "The myc-tagged mouse MKL2 construct (Myc-MKL2) was generated as follows. Plasmid mKIAA1243 (carrying the MKL2 gene), provided by the KAZUSA DNA Institute (Chiba, Japan), was used as a template for site-directed mutagenesis with primer pairs (sense: 5'-GCAGGCTGTCGAATGAGATCTCATCGATAGCTCCAAG-3'; antisense: 5'-CTTGGAGCTATCGATGAGATCTCATTCGACAGCCTGC-3') to create a BglII site upstream of the initiation codon." gene nomenclature: "pLKO.1-MKL1/2 shRNA was a gift from Ron Prywes (Addgene plasmid # 27161)31. pLKO.1-MKL1/2 shRNA shows 100% similarity to rat MKL2 and 95% similarity to rat MKL1." Nucleotide blast for the Addgene plasmid (CATGGAGCTGGTGGAGAAGAA) confirms the targeted genes are Mrtfa and Mrtfb.

Annotated activities:
1. activity of Mrtfb [cell fractionation, cell-based assay, confocal microscopy, immunodetection assay, qualitative western immunoblotting: PMID 29335431]
   occurs in: postsynapse (part of glutamatergic synapse (part of cerebral cortex)) [PMID 29335431]

Gene products: Mrtfb